MNXR116026: long-chain-acyl-CoA dehydrogenase

Reaction: a long-chain (2E)-2-enoyl-CoA (MNXM12136) + a reduced electron-transfer flavoprotein (MNXM2229) = an oxidized electron-transfer flavoprotein (MNXM53428) + a long-chain fatty acyl-CoA (MNXM734221)
Not balanced or not checked.
EC numbers: 1.3.8.8 (long-chain-acyl-CoA dehydrogenase)

The same reaction in each source database:
- MetaCyc LONG-CHAIN-ACYL-COA-DEHYDROGENASE-RXN: a long-chain 2,3,4-saturated fatty acyl CoA + an oxidized electron-transfer flavoprotein + H+ => a long-chain (2E)-2-enoyl-CoA + a reduced electron-transfer flavoprotein
